6-deoxotyphasterol,NADPH---hemoprotein reductase:oxygen oxidoreductase (typhasterol-forming)
KEGG reaction R07458

Equation:
6-Deoxotyphasterol + 2 Oxygen + 2 [Reduced NADPH---hemoprotein reductase] <=> Typhasterol + 3 H2O + 2 [Oxidized NADPH---hemoprotein reductase]

Compounds:
* H2O (C00001, H2O)
* Oxygen (C00007, O2)
* [Reduced NADPH---hemoprotein reductase] (C03024)
* [Oxidized NADPH---hemoprotein reductase] (C03161)
* Typhasterol (C15793, C28H48O4)
* 6-Deoxotyphasterol (C15801, C28H50O3)

Substrate-product pairs:
* Typhasterol / 6-Deoxotyphasterol (RC02079)

Pathways:
* Brassinosteroid biosynthesis (map00905)

Enzymes:
* brassinosteroid 6-oxygenase (EC 1.14.14.179)

Orthologs:
* brassinosteroid 6-oxygenase (CYP85A1, BR6OX1, K09590): Arabidopsis BR6OX1
* brassinosteroid 6-oxygenase / brassinolide synthase (CYP85A2, BR6OX2, K12640): Arabidopsis BR6OX2

Comment:
* possibly two-step reaction (similar to R10669, R07450+R07451)

Cross-references:
* RHEA: 70038
